PPARA-RXRA complex
Homo sapiens, CORUM

The peroxisome proliferator-activated receptors (PPARs) are implicated in the regulation of lipid metabolism and adipocyte differentiation and in the regulation of anti-inflammatory processes. In order to bind to DNA and activate transcription PPAR requires the formation of heterodimers with the retinoid X receptor (RXR).

Synonyms: NR1C1-NR2B1 complex
Functions: nucleus; regulation of DNA-templated transcription; cellular response to hormone stimulus; cellular response to retinoic acid
Drugs: In CV-1 cells it was shown that Bexarotene (LGD1069) and gemfibrozil increase transcription activity of the PPARA-RXRA complex (PMID: 9484993). In CV-1 cells it was shown that the receptor activated by PPARA and the RXRA form a heterodimer that activates acyl-CoA oxidase gene expression in response to either clofibrate or the retinoid X receptor-a ligand, 9-cis retinoic acid (alitretinoin); simultaneous exposure to both activators results in a synergistic induction of gene expression. In HEK293 cells it was shown that bezafibrate was a ligand for PPARA, PPARG, and PPAD in the coactivator-dependent receptor–ligand interaction assay and that bezafibrate, clofibrate, pioglitazone, and fenofibrate (synonym: choline fenofibrate) induce transcriptional activation of PPARA-RXRA complex, PPARG-RXRA complex, and PPARD-RXRA complex (PMID: 11779144).
Cell line: in vitro
Purification: coimmunoprecipitation; electrophoretic mobility shift assay
Reference: PMID 10195690

Subunits (2):
- PPARA (peroxisome proliferator activated receptor alpha): Peroxisome proliferator-activated receptor alpha
- RXRA (retinoid X receptor alpha): Retinoic acid receptor RXR-alpha
